Gene cluster studied by experiment.
Organism: Bacteroides thetaiotaomicron
Genome: AE015928.1, 34087-66571
Loci: BT_0037-BT_0068
Evidence: gene chips
PMID: 23996813

Genes in order:

BT_0037, 1-1056 (+)
BT_0038, 1180-1617 (+)
BT_0039, 1903-2331 (+)
BT_0040, 2392-3933 (+)
BT_0041, 3930-5132 (+): signal transduction protein, Fer4,Fer4
BT_0042, 5129-6289 (+)
BT_0043, 6320-6496 (+)
BT_0044, 6507-7451 (+): CAZyme, GT2 + GT2_Glycos_transf_2
BT_0045, 7448-8614 (+)
BT_0046, 8638-9570 (+): CAZyme, GT2 + GT2_Glycos_transf_2
BT_0047, 9585-9980 (+)
BT_0048, 10076-10552 (+)
BT_0049, 10561-11496 (+): CAZyme, GT101 + GT0
BT_0050, 11508-12479 (+): CAZyme, GT2 + GT2_Glycos_transf_2
BT_0051, 12479-13459 (+): CAZyme, GT2 + GT2_Glycos_transf_2
BT_0052, 13630-14748 (+)
BT_0053, 14748-15872 (+): CAZyme, GT4
BT_0054, 15925-17046 (+)
BT_0055, 17054-18169 (+): CAZyme, GT4
BT_0056, 18190-19212 (+)
BT_0057, 19202-19489 (+)
BT_0058, 19561-20691 (+)
BT_0059, 20688-21629 (+)
BT_0060, 21668-22453 (+)
BT_0061, 22469-24808 (+): transporter, TC 8.A.3.3.4
BT_0062, 24805-25017 (+)
BT_0063, 25070-25270 (+)
BT_0064, 25291-27465 (+)
BT_0065, 27535-30072 (+): CAZyme, GH27
BT_0066, 30187-31389 (+)
BT_0067, 31727-31978 (+)
BT_0068, 32006-32485 (+)

Name of this entry: capsule polysaccharide degradation locus of Bacteroides thetaiotaomicron (PUL0253).